SynGO synapse annotation of Clstn1
Organism: Rattus norvegicus
Type: Gene Ontology causal activity model
Rationale: Fig.8: "Ultrastructural localization of the transmembrane fragment of proteolytically cleaved calsyntenin-1 over the spine apparatus of spine synapses" - Based on the known transmembrane topology of the protein, the "integral component of ... membrane" term was chosen.. Experimental description: - "The stratum radiatum of the CA1 region of adult rat hippocampus was subjected to immuno-EM..."
Gene products: Clstn1

Annotated activities:
1. activity of Clstn1 [electron microscopy, immunodetection assay: PMID 11161476]
   occurs in: spine apparatus membrane (part of glutamatergic synapse (part of hippocampal formation)) [PMID 11161476]